MNXR131108: cholestanetriol 26-monooxygenase

Reaction: calcitriol + NADP(+) + H2O = 1-alpha-Hydroxyvitamin D3 + O2 + NADPH
Not balanced or not checked.
Compounds:
- calcitriol (MNXM1370932; chebi:17823), C27H44O3, charge 0, SMILES C=C1/C(=C\C=C2/CCC[C@]3(C)[C@@H]([C@H](C)CCCC(C)(C)O)CC[C@@H]23)C[C@@H](O)C[C@@H]1O
- NADP(+) (MNXM5; chebi:58349), C21H25N7O17P3, charge -3, SMILES NC(=O)C1=CC=C[N+]([C@@H]2O[C@H](COP(=O)([O-])OP(=O)([O-])OC[C@H]3O[C@@H](N4C=NC5=C4N=CN=C5N)[C@H](OP(=O)([O-])[O-])[C@@H]3O)[C@@H](O)[C@H]2O)=C1
- H2O (WATER; mnx:WATER), H2O, charge 0, SMILES [H]O[H]
- 1-alpha-Hydroxyvitamin D3 (MNXM734497; sabiorkM:27331)
- O2 (MNXM735438; chebi:15379), O2, charge 0, SMILES O=O
- NADPH (MNXM738702; chebi:57783), C21H26N7O17P3, charge -4, SMILES NC(=O)C1=CN([C@@H]2O[C@H](COP(=O)([O-])OP(=O)([O-])OC[C@H]3O[C@@H](N4C=NC5=C4N=CN=C5N)[C@H](OP(=O)([O-])[O-])[C@@H]3O)[C@@H](O)[C@H]2O)C=CC1
EC numbers: 1.14.15.15 (cholestanetriol 26-monooxygenase)

The same reaction in each source database:
- SABIO-RK 12140: H+ + NADPH + O2 + 1-alpha-Hydroxyvitamin D3 = H2O + NADP+ + 1-alpha, 25-Dihydroxyvitamin D3
